Pathway figure: Major Downregulation of Circulating microRNAs in Zika Acutely Infected Patients: Potential Implications in Innate and Adaptive Immune Response Signaling Pathways
Paper: A Major Downregulation of Circulating microRNAs in Zika Acutely Infected Patients: Potential Implications in Innate and Adaptive Immune Response Signaling Pathways. Ana Carolina Carvalho-Silva, et al. Front Genet. 2022;13:857728. PMC9199004, F7
Automatic matches of the figure's words to Homo sapiens gene names (unchecked): DNM1, CDC42, SRC

Caption: – Targets potentially regulated by miR-142-3p within the virus entry via an endocytic canonical pathway. Molecules highly predicted and experimentally validated as targets of miR-142-3p within the virus entry via endocytic pathway are shown as nodes with each node shape representing one type of molecule as indicated in the figure: clathrin, Rac family small GTPase 1 (RAC1), integrin beta 1, CXADR Ig-like cell adhesion molecule (CAR) and protein kinase C (PKC). Molecules and functions are colored based on their predicted activation status: activated (orange) or inhibited (blue) or decreased (gradient of green) or increased (gradient of red).
